Ubiquinone biosynthesis in Neisseria meningitidis serogroup B (strain ATCC BAA-335 / MC58)

Class: Cofactor biosynthesis

Member: 4-hydroxybenzoate octaprenyltransferase, gene ubiA (NMB0735), UniProt Q9K083, EC 2.5.1.39
  all-trans-octaprenyl diphosphate + 4-hydroxybenzoate = 4-hydroxy-3-(all-trans-octaprenyl)benzoate + diphosphate [RHEA:27782]
  Cofactors: Mg(2+)
  Location: Cell inner membrane; Multi-pass membrane protein
  Function: Catalyzes the prenylation of para-hydroxybenzoate (PHB) with an all-trans polyprenyl group. Mediates the second step in the final reaction sequence of ubiquinone-8 (UQ-8) biosynthesis, which is the condensation of the polyisoprenoid side chain with PHB, generating the first membrane-bound Q intermediate 3-octaprenyl-4-hydroxybenzoate.
  Evidence for the pathway: by sequence model
Member: 3-octaprenyl-4-hydroxybenzoate carboxy-lyase, gene ubiD (NMB1694), UniProt Q9JY86, EC 4.1.1.98
  a 4-hydroxy-3-(all-trans-polyprenyl)benzoate + H(+) = a 2-(all-trans-polyprenyl)phenol + CO2 [RHEA:41680]
  Cofactors: prenylated FMN, Mn(2+)
  Location: Cell membrane; Peripheral membrane protein
  Evidence for the pathway: by sequence model
Member: Ubiquinone/menaquinone biosynthesis C-methyltransferase UbiE, gene ubiE (NMB0743), UniProt Q9K075, EC 2.1.1.163, 2.1.1.201
  a 2-demethylmenaquinol + S-adenosyl-L-methionine = a menaquinol + S-adenosyl-L-homocysteine + H(+) [RHEA:42640]
  a 2-methoxy-6-(all-trans-polyprenyl)benzene-1,4-diol + S-adenosyl-L-methionine = a 5-methoxy-2-methyl-3-(all-trans-polyprenyl)benzene-1,4-diol + S-adenosyl-L-homocysteine + H(+) [RHEA:28286]
  Function: Methyltransferase required for the conversion of demethylmenaquinol (DMKH2) to menaquinol (MKH2) and the conversion of 2-polyprenyl-6-methoxy-1,4-benzoquinol (DDMQH2) to 2-polyprenyl-3-methyl-6-methoxy-1,4-benzoquinol (DMQH2).
  Evidence for the pathway: by sequence model
Member: Ubiquinone biosynthesis O-methyltransferase, gene ubiG (NMB2030), UniProt Q9JXI7, EC 2.1.1.222, 2.1.1.64
  a 3-demethylubiquinol + S-adenosyl-L-methionine = a ubiquinol + S-adenosyl-L-homocysteine + H(+) [RHEA:44380]
  a 3-(all-trans-polyprenyl)benzene-1,2-diol + S-adenosyl-L-methionine = a 2-methoxy-6-(all-trans-polyprenyl)phenol + S-adenosyl-L-homocysteine + H(+) [RHEA:31411]
  Function: O-methyltransferase that catalyzes the 2 O-methylation steps in the ubiquinone biosynthetic pathway.
  Evidence for the pathway: by sequence model
Regulator: Probable protein kinase UbiB, gene ubiB (NMB0559), UniProt Q9K0N0, EC 2.7.-.-
  Location: Cell inner membrane; Multi-pass membrane protein
  Function: Is probably a protein kinase regulator of UbiI activity which is involved in aerobic coenzyme Q (ubiquinone) biosynthesis.
